7beta-hydroxy-3-oxochol-4-en-24-oyl-CoA (cpd35795) in ModelSEED biochemistry

formula C45H66N7O19P3S, charge -4, mass 1134.033; SMILES C[C@H](CCC(=O)SCCNC(=O)CCNC(=O)[C@H](O)C(C)(C)COP(=O)([O-])OP(=O)([O-])OC[C@H]1O[C@@H](n2cnc3c(N)ncnc32)[C@H](O)[C@@H]1OP(=O)([O-])[O-])[C@H]1CC[C@H]2[C@@H]3[C@@H](O)CC4=CC(=O)CC[C@]4(C)[C@H]3CC[C@]12C; InChIKey WTSQHJYZDLRRNB-ALVMJZEASA-J

MetaCyc CPD-18832; ChEBI 140638

Formed in:
- NAD + 7beta-hydroxy-3-oxochol-24-oyl-CoA <=> NADH + H+ + 7beta-hydroxy-3-oxochol-4-en-24-oyl-CoA (rxn45066, EC 1.3.1.116)
Consumed in:
- 7beta-hydroxy-3-oxochol-4-en-24-oyl-CoA => H2O + 3-oxo-delta4,6-7-deoxy-chenodeoxycholoyl-CoA (rxn47792, EC 4.2.1.M3)
- Cholate + 7beta-hydroxy-3-oxochol-4-en-24-oyl-CoA <=> Choloyl-CoA + 7beta-hydroxy-3-oxochol-4-enate (rxn59441)